A human gene variant entry

## Variations
* mutations; OmimVar: 607072

## Networks
* mTOR signaling (nt06522)

## Diseases
* Familial focal epilepsy with variable foci (H02214)

This variant is NPRL2 mutation.
KEGG variant 10641v1, Homo sapiens
Type: Loss of function
Gene: NPRL2  NPR2 like, GATOR1 complex subunit

## References
* Weckhuysen S et al. Involvement of GATOR complex genes in familial focal epilepsies and focal cortical dysplasia. Epilepsia 57:994-1003 (2016) doi:10.1111/epi.13391
